An enzyme

Reaction
* (1) 2 alpha-isomaltosyl-(1->4)-maltotriose = alpha-isomaltosyl-(1->3)-alpha-isomaltosyl-(1->4)-maltotriose + maltotriose
* (2) alpha-isomaltosyl-(1->3)-alpha-isomaltosyl-(1->4)-maltotriose = cyclobis-(1->6)-alpha-nigerosyl + maltotriose

Reactions in KEGG
* 2 alpha-Isomaltosyl-(1->4)-maltotriose <=> alpha-Isomaltosyl-(1->3)-alpha-isomaltosyl-(1->4)-maltotriose + Maltotriose (R12984)
* alpha-Isomaltosyl-(1->3)-alpha-isomaltosyl-(1->4)-maltotriose <=> Cyclobis-1,6-alpha-nigerosyl + Maltotriose (R12985)

Substrates
* alpha-isomaltosyl-(1->4)-maltotriose; alpha-isomaltosyl-(1->3)-alpha-isomaltosyl-(1->4)-maltotriose

Products
* alpha-isomaltosyl-(1->3)-alpha-isomaltosyl-(1->4)-maltotriose; maltotriose; cyclobis-(1->6)-alpha-nigerosyl

The enzyme described above: isomaltosyltransferase
EC 2.4.1.387
Class: Transferases > Glycosyltransferases > Hexosyltransferases
Systematic name: alpha-isomaltosyl-(1->3)-1,4-alpha-D-glucan:1,4-alpha-D-glucan 3-alpha-isomaltosyltransferase

Comment
* The enzyme, found in bacteria that produce cyclobis-(1->6)-alpha-nigerosyl, acts on the products of EC 2.4.1.24, 1,4-alpha-glucan 6-alpha;-glucosyltransferase. It catalyses the alpha-(1->3) transfer of the isomaltosyl moiety of one substrate to another, resulting in alpha-isomaltosyl-(1->3)-alpha-isomaltosyl-alpha-(1->4)-glucan formation. In addition, the enzyme catalyses the intramolecular cyclization of the product, eventually generating cyclobis-(1->6)-alpha-nigerosyl.

Orthologs
* isomaltosyltransferase (ctsY, K25763)

History
* EC 2.4.1.387 created 2022

References
* Aga H et al. Cloning and sequencing of the genes encoding cyclic tetrasaccharide-synthesizing enzymes from Bacillus globisporus C11. Biosci Biotechnol Biochem 66:1057-68 (2002) PMID:12092816
* Nishimoto T et al. Purification and characterization of glucosyltransferase and glucanotransferase involved in the production of cyclic tetrasaccharide in Bacillus globisporus C11. Biosci Biotechnol Biochem 66:1806-18 (2002) PMID:12400677
* Kim YK et al. A synergistic reaction mechanism of a cycloalternan-forming enzyme and a D-glucosyltransferase for the production of cycloalternan in Bacillus sp. NRRL B-21195. Carbohydr Res 338:2213-20 (2003) PMID:14553982
